Transcription factor: Runx1 (runt related transcription factor 1)
Species: Mus musculus
Database: TRRUST v2
Content: regulatory links found by sentence-based text mining and checked by hand

Activated targets (7):
- Il2 (interleukin 2): PMID 17377532
- Cd79a (CD79A antigen (immunoglobulin-associated alpha)): PMID 20385820
- AI467606 (expressed sequence AI467606): PMID 21498670
- Csf1r (colony stimulating factor 1 receptor): PMID 16007221
- Fxyd2 (FXYD domain-containing ion transport regulator 2): PMID 22253804
- Ifng (interferon gamma): PMID 17377532
- Smad6 (SMAD family member 6): PMID 21576367

Repressed targets (4):
- Cdkn2a (cyclin dependent kinase inhibitor 2A): PMID 21757616
- Igfbp3 (insulin-like growth factor binding protein 3): PMID 15592512
- Slc22a17 (solute carrier family 22 (organic cation transporter), member 17): PMID 19229297
- Cd40 (CD40 antigen): PMID 19180471

Targets, direction not stated (6):
- Art1 (ADP-ribosyltransferase 1): PMID 11396961
- Cebpa (CCAAT/enhancer binding protein alpha): PMID 22451420
- Il23a (interleukin 23, alpha subunit p19): PMID 21757616
- Mpl (Mpl proto-oncogene, thrombopoietin receptor): PMID 18687690
- Piezo2 (piezo-type mechanosensitive ion channel component 2): PMID 23325226
- Spi1 (Spi-1 proto-oncogene): PMID 17994017, 24037986
